MNXR107488: succinyl-CoA:itaconate CoA-transferase

Reaction: itaconyl-CoA (MNXM1104182) + succinate (MNXM25) = succinyl-CoA (MNXM1104774) + itaconate (MNXM1747)
Mass and charge balanced.
Compounds:
- itaconyl-CoA (MNXM1104182; chebi:57381), C26H35N7O19P3S, charge -5, SMILES C=C(CC(=O)SCCNC(=O)CCNC(=O)[C@H](O)C(C)(C)COP(=O)([O-])OP(=O)([O-])OC[C@H]1O[C@@H](N2C=NC3=C2N=CN=C3N)[C@H](O)[C@@H]1OP(=O)([O-])[O-])C(=O)[O-]
- succinate (MNXM25; chebi:30031), C4H4O4, charge -2, SMILES O=C([O-])CCC(=O)[O-]
- succinyl-CoA (MNXM1104774; chebi:57292), C25H35N7O19P3S, charge -5, SMILES CC(C)(COP(=O)([O-])OP(=O)([O-])OC[C@H]1O[C@@H](N2C=NC3=C2N=CN=C3N)[C@H](O)[C@@H]1OP(=O)([O-])[O-])[C@@H](O)C(=O)NCCC(=O)NCCSC(=O)CCC(=O)[O-]
- itaconate (MNXM1747; chebi:17240), C5H4O4, charge -2, SMILES C=C(CC(=O)[O-])C(=O)[O-]
EC numbers: 2.8.3.-; 2.8.3.20 (succinyl-CoA--D-citramalate CoA-transferase); 2.8.3.22 (succinyl-CoA--L-malate CoA-transferase); 2.8.3.7 (Deleted entry)

The same reaction in each source database:
- KEGG R02407 (succinyl-CoA:itaconate CoA-transferase): Succinyl-CoA + Itaconate <=> Succinate + Itaconyl-CoA
- MetaCyc RXN-8987: succinyl-CoA + itaconate => succinate + itaconyl-CoA
- Rhea 38283: itaconate + succinyl-CoA = itaconyl-CoA + succinate
- ModelSEED rxn01734 (Succinyl-CoA:citramalate CoA-transferase; R02407; succinyl-CoA:itaconate CoA-transferase): Succinyl-CoA + Itaconate = Succinate + Itaconyl-CoA
